TAT2 (SGD:S000005380)
GO-CAM causal activity model. Organism: Saccharomyces cerevisiae S288C.

Annotated activities:
- TAT2 has aromatic amino acid transmembrane transporter activity [direct assay: PMID 10654085]
- TAT2 has high-affinity tryptophan transmembrane transporter activity [mutant phenotype: PMID 7523855]
- TAT2 acts in tryptophan transport [mutant phenotype: PMID 7523855]
- TAT2 acts in aromatic amino acid transport [direct assay: PMID 10654085]
Other statements:
- TAT2 (located in endoplasmic reticulum) [high throughput direct assay: PMID 26928762]
- TAT2 (located in plasma membrane) [direct assay: PMID 12810702]